Cell type: Tracheary element, floral abscission zone
Species: Arabidopsis thaliana
Database: GreenCells
Tissue: floral abscission zone

Published markers (1):
- XCP2 (xylem cysteine peptidase 2): XCP2; https://doi.org/10.1101/2022.07.14.500021
